Glyoxylate Metabolism in an organism that the file does not name
Subsystem of OptFlux repository model iBP722, a genome-scale metabolic model of an organism that the file does not name. It holds 2 reactions and 3 genes.
The model file names no subsystems; reactions are grouped by the subsystem or pathway that their identifiers have in BiGG, VMH, KEGG or MetaCyc, so a group may be only a fragment of its pathway.

reaction | equation | compartment | EC | gene rule | PMID
GLYCLTDy: glycolate:NADP+ oxidoreductase | NADPH + Glyoxylate + H+ => Glycolate + NADP+ | cytosol | 1.1.1.79 | Asuc_1168 or Asuc_0552 | -
GLYCK: ATP:(R)-glycerate 3-phosphotransferase | D-Glycerate + ATP => ADP + 3-Phospho-D-glycerate | cytosol | 2.7.1.31 | Asuc_1857 | -